Organism: Homo sapiens

Receptors in cell-cell communication lists:
- VCAM1 (Vascular cell adhesion protein 1): listed by NicheNet v1, NicheNet v2; most lists have ligand and receptor the other way round
- ADAM15 (Disintegrin and metalloproteinase domain-containing protein 15): listed by Cellinker (via LIANA); most lists have ligand and receptor the other way round

Ligand: ITGA9
Protein name: Integrin alpha-9